Organism: Homo sapiens

Regulation collected from pathway and interaction resources:
- AR (Androgen receptor) regulates transcription of [this gene product] [HTRIdb; PMID 20610535]
- FOXP3 (Forkhead box protein P3) regulates transcription of [this gene product] [HTRIdb; PMID 20554955]
- Binding partners, no direction known: RHOA [HuRI, InnateDB, IntAct; PMID 25416956, 21988832]; YWHAG [SPIKE; PMID 20936779]; YWHAZ [Lit-BM-17, SPIKE; PMID 20936779, 24687993]

Intercellular roles and location: intracellular, plasma membrane

Target: RIPOR2
Identifier: Q9Y4F9
Protein name: Rho family-interacting cell polarization regulator 2